Pathway figure: Lipin-1 Regulates Autophagy Clearance and Intersects with Statin Drug Effects in Skeletal Muscle
Paper: Lipin-1 Regulates Autophagy Clearance and Intersects with Statin Drug Effects in Skeletal Muscle. Peixiang Zhang, et al. Cell Metab. ;20(2):267-279. PMC4170588, F7

Caption: Left, In wild-type muscle, lipin-1 converts PA to DAG, providing substrate for TAG synthesis and activating PKD, with subsequent activation of Vps34 during autolysosome assembly. These steps allow normal autophagy flux. Right, In lipin-1 deficiency (red arrows and lines), the lipin-1 enzyme substrate, PA, accumulates and DAG levels are reduced. This causes impaired TAG synthesis, reduced PKD/Vps34 activation (active forms signified by asterisk), and reduced autophagic flux. Statin treatment has similar effects as lipin-1 deficiency at some points (blue arrows and lines). Statins cause increased PA accumulation and reduced PKD activation both in wild-type and lipin-1–haploinsufficient backgrounds. In addition, statin treatment in combination with lipin-1-haploinsufficiency or lipin-1 deficiency causes reduced mTOR activation, and autophagy initiation. The net result of statin treatment and reduced lipin-1 activity is to increase autophagy initiation, but prevent optimal flux through the pathway, leading to impaired autophagy clearance.
